# MAGED1
Organism: Homo sapiens
Protein name: Melanoma-associated antigen D1

Ligands in cell-cell communication lists:
1. NGF (Beta-nerve growth factor): listed by CellTalkDB, EMBRACE (via LIANA), LIANA consensus, LRdb, OmniPath ligrecextra, Ramilowski 2015, iTALK; putative; growth factor; PMID 32196115